Caption: During energy deficit, including dietary restriction, an overall decrease of glucose utilization is accompanied by a switch to alternative fuels, predominantly fatty acids. Molecular evidence of this switch has been observed in VMH and liver, and probably occurs in most other tissues as well. Evidence for this switch includes the induction of pyruvate dehydrogenase (Pdk), which disconnects glycolysis from the Krebs cycle; instead pyruvate is converted to lactate at the expense of NADH. On the other hand, fatty acid catabolism is promoted, as suggested by fatty acid transporters into the cell (Fatp) and the mitochondria (Cpt1a). Accordingly, this switch also includes an activation of the Ppar family, transcription factors whose main physiological function is to effect this metabolic switch. A major physiological effect of reducing glycolysis and increasing fatty acid oxidation is the reduction of oxidative stress. First, glucose shunted through the pentose pathway results in a major production of anti-oxidative NADPH, which is also increased in the Krebs cycle during energy deficit by NADP-dependent Isocitrate dehydrogenase activity. Second, an overall reduction of NADH is sequential to reduced glycolysis, decreasing radical-producing complex I activity while favoring complex II, which does not produce free radicals. Other effects of this metabolic switch are to increase protein and lipid turnover, thus reducing the presence of oxidized macromolecules.
Paper: Metabolic mystery: Aging, obesity, diabetes and ventromedial hypothalamus. Charles V. Mobbs, et al. Trends Endocrinol Metab. ;24(10):488-494. PMC4325996, F1
Pathway figure: Metabolic mystery: Aging, obesity, diabetes and ventromedial hypothalamus
